SLC4A1AP
Organism: Homo sapiens
Identifier: Q9BWU0
Protein name: Kanadaptin

Regulation collected from pathway and interaction resources:
1. ATM (Serine-protein kinase ATM) acts on SLC4A1AP [SPIKE; PMID 17525332]
2. ATR (Serine/threonine-protein kinase ATR) acts on SLC4A1AP [SPIKE; PMID 18077418]
3. Signalling regulators without a cited paper, each activates SLC4A1AP: BTK, STK17A [PhosphoNetworks, Wang]; DYRK4, SYK [Wang]
4. AR (Androgen receptor) regulates transcription of SLC4A1AP [HTRIdb; PMID 20610535]
5. Binding partners, no direction known: ILK [IntAct, Lit-BM-17; PMID 17553790]; SLC4A1 [HINT, HPRD, Lit-BM-17; PMID 11934690, 9422766]

Intercellular roles and location: intracellular